ModelSEED model template for Gram-negative bacteria, version 7. Each reaction is followed by the functional roles that bring it into a model.

NADP + Ethanol <=> NADPH + H+ + Acetaldehyde (rxn00536; conditional)
  requires: alcohol dehydrogenase (NADP+) (EC 1.1.1.2)
2-Hydroxyethyl-ThPP => TPP + Acetaldehyde (rxn00544; conditional)
  requires: Pyruvate decarboxylase (EC 4.1.1.1)
NAD + Ethanol <=> NADH + H+ + Acetaldehyde (rxn00543; conditional)
  requires: Alcohol dehydrogenase (EC 1.1.1.1) OR Alcohol dehydrogenase OR alcohol dehydrogenase, iron-containing OR putative alcohol dehydrogenase OR putative alcohol dehydrogenase (EC 1.1.1.1) OR blr4874; putative alcohol dehydrogenase (EC 1.1.1.1)
Pyrroloquinoline-quinone + Ethanol <=> Acetaldehyde + PQQH2 (rxn03517; conditional)
Glyceraldehyde3-phosphate <=> Glycerone-phosphate (rxn00747; conditional)
  requires: Glyceraldehyde-3-phosphate ketol-isomerase (EC 5.3.1.1) OR Triosephosphate isomerase (EC 5.3.1.1)
H2O + NADP + Glyceraldehyde3-phosphate => NADPH + 2 H+ + 3-Phosphoglycerate (rxn00779; conditional)
  requires: Non-phosphorylating glyceraldehyde-3-phosphate dehydrogenase (NADP) (EC 1.2.1.9) OR glyceraldehyde-3-phosphate dehydrogenase (NADP+) (EC 1.2.1.9)
ATP + 3-Phosphoglycerate <=> ADP + 1,3-Bisphospho-D-glycerate (rxn01100; conditional)
  requires: Phosphoglycerate kinase (EC 2.7.2.3)
H+ + 1,3-Bisphospho-D-glycerate <=> DPG (rxn01216; conditional)
H2O + DPG => Phosphate + 2 H+ + 3-Phosphoglycerate (rxn01104; conditional)
NAD + Phosphate + Glyceraldehyde3-phosphate <=> NADH + H+ + 1,3-Bisphospho-D-glycerate (rxn00781; conditional)
  requires: NAD(P)-dependent glyceraldehyde 3-phosphate dehydrogenase archaeal (EC 1.2.1.59) OR NAD-dependent glyceraldehyde-3-phosphate dehydrogenase (EC 1.2.1.12) OR NAD-dependent glyceraldehyde-3-phosphate dehydrogenase (EC 1.2.1.12) for arsenate detoxification OR NAD(P)-dependent glyceraldehyde-3-phosphate dehydrogenase (EC 1.2.1.59)
NADPH + H+ + 1,3-Bisphospho-D-glycerate => NADP + Phosphate + Glyceraldehyde3-phosphate (rxn00782; conditional)
  requires: NAD(P)-dependent glyceraldehyde 3-phosphate dehydrogenase archaeal (EC 1.2.1.59) OR NADPH-dependent glyceraldehyde-3-phosphate dehydrogenase (EC 1.2.1.13) OR NAD(P)-dependent glyceraldehyde-3-phosphate dehydrogenase (EC 1.2.1.59) OR NADP-dependent glyceraldehyde-3-phosphate dehydrogenase (EC 1.2.1.13)
D-Glucose <=> beta-D-Glucose (rxn01171; conditional)
  requires: Aldose 1-epimerase (EC 5.1.3.3)
ATP + beta-D-Glucose <=> ADP + H+ + beta-D-Glucose 6-phosphate (rxn01169; conditional)
beta-D-Glucose 6-phosphate <=> D-fructose-6-phosphate (rxn02380; conditional)
D-glucose-6-phosphate <=> beta-D-Glucose 6-phosphate (rxn01977; conditional)
H2O + Arbutin-6P => Quinol + beta-D-Glucose 6-phosphate (rxn03481; conditional)
  requires: 6-phospho-beta-glucosidase ascB (EC 3.2.1.86)
Salicin + Protein N-pros-phosphohistidine <=> Salicin-6P + Protein histidine (rxn06678; conditional)
Ursin + Protein N-pros-phosphohistidine <=> Arbutin-6P + Protein histidine (rxn06860; conditional)
H2O + Glyceraldehyde3-phosphate + Oxidizedferredoxin => 3 H+ + 3-Phosphoglycerate + Reducedferredoxin (rxn07191; conditional)
H2O + Salicin-6P => beta-D-Glucose 6-phosphate + Saligenin (rxn03482; conditional)
  requires: 6-phospho-beta-glucosidase ascB (EC 3.2.1.86)

These steps belong to the pathway Glycolysis / Gluconeogenesis.